# PARs
Organism: Homo sapiens
Source: CellChatDB, pathway

Members (12):
CTSG, F2, F2R, F2RL1, F2RL2, F2RL3, GZMA, PARD3, PLG, PRSS1, PRSS2, PRSS3